Unraveling the Metabolic Potential of Asgardarchaeota in a Sediment from the Mediterranean Hydrocarbon-Contaminated Water Basin Mar Piccolo (Taranto, Italy)
Unraveling the Metabolic Potential of Asgardarchaeota in a Sediment from the Mediterranean Hydrocarbon-Contaminated Water Basin Mar Piccolo (Taranto, Italy). Andrea Firrincieli, et al. Microorganisms. 2021 Apr;9(4):859. PMC8072921, F2

Central metabolism of Thorarchaeota MAG (Thor_24) and Loki- (Loki) and Heimdall- (Heim) archaeota low-quality bins. Gray arrows indicate pathways/reactions missing in Thor_24. Colored dots indicate the presence of enzymes in low-quality bins (red for Loki and orange for Heim). The annotation files for each pathway are reported in .
